ent-kaurene biosynthesis I (MetaCyc pathway; reactions matched in BKMS-react)

- copalyl diphosphate synthase (EC 5.5.1.12); ent-copalyl diphosphate synthase (EC 5.5.1.13) [Arabidopsis thaliana GA1]; syn-copalyl-diphosphate synthase (EC 5.5.1.14): geranylgeranyl diphosphate = (+)-copalyl diphosphate
   note: subsequently R05092; natural substrates
   ids: KEGG R02068,R06298,R06312; MetaCyc 5.5.1.13-RXN,RXN-4861,RXN-8528; BRENDA BR40507,BR44349,BS386478
- ent-kaurene synthase (EC 4.2.3.19) [Arabidopsis thaliana GA2]; ent-copalyl diphosphate synthase (EC 5.5.1.13) [Arabidopsis thaliana GA1]: ent-copalyl diphosphate = ent-kaurene + diphosphate
   note: multi-step reaction   following after R02068; natural substrates, multi-step reaction
   ids: KEGG R05092; MetaCyc 4.2.3.19-RXN; BRENDA BR44342,BS323512,BS444312
Gene names in square brackets are Swiss-Prot proteins with that EC number.